Murein Biosynthesis in Escherichia coli 042
Subsystem of iEC042_1314, a genome-scale metabolic model of Escherichia coli 042. It holds 15 reactions and 10 genes.

reaction | equation | compartment | EC | gene rule | PMID
Murein polymerizing transglycosylase | 2 Undecaprenyl-diphospho-N-acetylmuramoyl-(N-acetylglucosamine)-L-ala-D-glu-meso-2,6-diaminopimeloyl-D-ala-D-ala [cytosol] => 2 H+ [cytosol] + Two linked disacharide pentapeptide murein units (uncrosslinked, middle of chain) [periplasm] + 2 Undecaprenyl diphosphate [cytosol] | several | - | (mrcA [EC042_3657] and mviN [EC042_1136]) or (mrcB [EC042_0149] and mviN [EC042_1136]) or (mviN [EC042_1136] and pbpC [EC042_2723]) | -
Murein crosslinking transpeptidase 1A:(A2pm->D-ala) (periplasm) | Two linked disacharide pentapeptide murein units (uncrosslinked, middle of chain) => D-Alanine + Two disacharide linked murein units, pentapeptide crosslinked tetrapeptide (A2pm->D-ala) (middle of chain) | periplasm | - | ftsI [EC042_0085] or mrdA [EC042_0670] or mrcB [EC042_0149] or mrcA [EC042_3657] | -
Murein D,D-carboxypeptidase (murein5px4p) (periplasm) | H2O + Two disacharide linked murein units, pentapeptide crosslinked tetrapeptide (A2pm->D-ala) (middle of chain) => D-Alanine + Two disacharide linked murein units, tetrapeptide corsslinked tetrapeptide (A2pm->D-ala) (middle of chain) | periplasm | 3.4.16.4 | dacA [EC042_0667] or dacB [EC042_3473] or dacC [EC042_0930] or dacD [EC042_2255] | -
Murein L,D-carboxypeptidase (murein5px4p) (periplasm) | H2O + Two disacharide linked murein units, pentapeptide crosslinked tetrapeptide (A2pm->D-ala) (middle of chain) => D-Alanyl-D-alanine + Two disacharide linked murein units, tripeptide crosslinked tetrapeptide (A2pm->D-ala) (middle of chain) | periplasm | 3.4.17.13 | - | -
Murein crosslinking transpeptidase 1B:(A2pm->A2pm) (periplasm) | Two linked disacharide pentapeptide murein units (uncrosslinked, middle of chain) => D-Alanyl-D-alanine + Two disacharide linked murein units, pentapeptide corsslinked tripeptide (A2pm->A2pm) (middle of chain) | periplasm | - | mrcB [EC042_0149] or mrcA [EC042_3657] | -
Murein L,D-carboxypeptidase (murein5px3p) (periplasm) | H2O + Two disacharide linked murein units, pentapeptide corsslinked tripeptide (A2pm->A2pm) (middle of chain) => D-Alanyl-D-alanine + Two disacharide linked murein units, tripeptide crosslinked tripeptide (A2pm->A2pm) (middle of chain) | periplasm | 3.4.17.13 | - | -
Murein D,D-carboxypeptidase (murein5p5p) (periplasm) | H2O + Two linked disacharide pentapeptide murein units (uncrosslinked, middle of chain) => D-Alanine + Two linked disacharide pentapeptide and tetrapeptide murein units (uncrosslinked, middle of chain) | periplasm | 3.4.16.4 | dacA [EC042_0667] or dacB [EC042_3473] or dacC [EC042_0930] or dacD [EC042_2255] | -
Murein D,D-carboxypeptidase (murein5p4p) (periplasm) | H2O + Two linked disacharide pentapeptide and tetrapeptide murein units (uncrosslinked, middle of chain) => D-Alanine + Two linked disacharide tetrapeptide murein units (uncrosslinked, middle of chain) | periplasm | 3.4.16.4 | dacA [EC042_0667] or dacB [EC042_3473] or dacC [EC042_0930] or dacD [EC042_2255] | -
Murein L,D-carboxypeptidase (murein4p4p) (periplasm) | H2O + Two linked disacharide tetrapeptide murein units (uncrosslinked, middle of chain) => D-Alanine + Two linked disacharide tetrapeptide and tripeptide murein units (uncrosslinked, middle of chain) | periplasm | 3.4.17.13 | - | -
Murein L,D-carboxypeptidase (murein4p3p) (periplasm) | H2O + Two linked disacharide tetrapeptide and tripeptide murein units (uncrosslinked, middle of chain) => D-Alanine + Two linked disacharide tripeptide murein units (uncrosslinked, middle of chain) | periplasm | 3.4.17.13 | - | -
Murein polymerizing transglycosylase 2 (three linked units) | Two linked disacharide pentapeptide murein units (uncrosslinked, middle of chain) [periplasm] + Undecaprenyl-diphospho-N-acetylmuramoyl-(N-acetylglucosamine)-L-ala-D-glu-meso-2,6-diaminopimeloyl-D-ala-D-ala [cytosol] => H+ [cytosol] + Three linked disacharide pentapeptide murein units (uncrosslinked, middle of chain) [periplasm] + Undecaprenyl diphosphate [cytosol] | several | - | (mrcA [EC042_3657] and mviN [EC042_1136]) or (mrcB [EC042_0149] and mviN [EC042_1136]) or (mviN [EC042_1136] and pbpC [EC042_2723]) | -
Murein crosslinking transpeptidase 1A:(A2pm->D-ala) (periplasm) | Three linked disacharide pentapeptide murein units (uncrosslinked, middle of chain) => 2 D-Alanine + Three disacharide linked murein units (pentapeptide crosslinked tetrapeptide (A2pm->D-ala) tetrapeptide corsslinked tetrapeptide (A2pm->D-ala)) (middle of chain) | periplasm | - | ftsI [EC042_0085] or mrdA [EC042_0670] or mrcA [EC042_3657] or mrcB [EC042_0149] | -
Murein D,D-carboxypeptidase (murein5px4px4p) (periplasm) | H2O + Three disacharide linked murein units (pentapeptide crosslinked tetrapeptide (A2pm->D-ala) tetrapeptide corsslinked tetrapeptide (A2pm->D-ala)) (middle of chain) => D-Alanine + Three disacharide linked murein units (tetrapeptide crosslinked tetrapeptide (A2pm->D-ala) & tetrapeptide corsslinked tetrapeptide (A2pm->D-ala)) (middle of chain) | periplasm | 3.4.16.4 | dacA [EC042_0667] or dacB [EC042_3473] or dacC [EC042_0930] or dacD [EC042_2255] | -
Murein L,D-carboxypeptidase (murein5p5p) (periplasm) | H2O + Two linked disacharide pentapeptide murein units (uncrosslinked, middle of chain) => D-Alanyl-D-alanine + Two linked disacharide pentapeptide and tripeptide murein units (uncrosslinked, middle of chain) | periplasm | 3.4.17.13 | - | -
Murein D,D-carboxypeptidase (murein5p3p) (periplasm) | H2O + Two linked disacharide pentapeptide and tripeptide murein units (uncrosslinked, middle of chain) => D-Alanine + Two linked disacharide tetrapeptide and tripeptide murein units (uncrosslinked, middle of chain) | periplasm | 3.4.16.4 | dacA [EC042_0667] or dacB [EC042_3473] or dacC [EC042_0930] or dacD [EC042_2255] | -

Genes: ftsI, mrdA, mrcB, mrcA, dacA, dacB, dacC, dacD, mviN, pbpC